Nap1l1: innate immunity interactions
Curated in InnateDB. Organism: Mus musculus.

COPS2 interacts with Nap1l1 (physical association). two hybrid, PMID 23441852